Relations of Homo sapiens AATK in Comparative Toxicogenomics Database, through Pathway Commons

AATK is affected by 17beta-estradiol [PMID 31614463]; 2-naphthylamine [PMID 18247414]; Lactic Acid [PMID 30851411]; N(alpha)-methyl-L-tryptophan [PMID 31054353]; Nicotine [PMID 18247414]; Resveratrol [PMID 23557933]; S-(1,2-dichlorovinyl)-L-cysteine [PMID 35811015]; aflatoxin B1 [PMID 21641981]; all-trans-retinoic acid [PMID 23724009]; amosite asbestos [PMID 29626692]; benzo[a]pyrene [PMID 18247414, 26238291, 27901495, 30157460]; bis(2-ethylhexyl) phthalate [PMID 31163220]; bisphenol A [PMID 31601247]; caffeine [PMID 35688186]; crocidolite asbestos [PMID 29626692]; doxorubicin [PMID 29803840]; ethylparaben [PMID 37690743]; fulvestrant [PMID 31601247]; iron dichloride [PMID 35984750]; lipopolysaccharide [PMID 35811015]; ozone [PMID 35430440]; silicon dioxide [PMID 25895662]; sulforaphane [PMID 31838189]; sunitinib [PMID 31533062]; urethane [PMID 28818685].